Chemistry, Pharmacology and Therapeutic Potential of Swertiamarin – A Promising Natural Lead for New Drug Discovery and Development
Chemistry, Pharmacology and Therapeutic Potential of Swertiamarin – A Promising Natural Lead for New Drug Discovery and Development. Nur Sakinah Muhamad Fadzil, et al. Drug Des Devel Ther. 2021;15:2721-2746. PMC8233004, F6

Biosynthetic pathway of swertiamarin (seco-iridoid pathway).

Candidate Homo sapiens genes, from OCR of the figure and alias matching: INPP5E
